Reaction: P(1),P(4)-bis(5'-guanosyl) tetraphosphate (MNXM1102064) + diphosphate (MNXM11) = 2 GTP (MNXM1103553) + H(+) (MNXM1)
Mass and charge balanced.
Compounds:
- P(1),P(4)-bis(5'-guanosyl) tetraphosphate (MNXM1102064; chebi:57553), C20H24N10O21P4, charge -4, SMILES NC1=NC2=C(N=CN2[C@@H]2O[C@H](COP(=O)([O-])OP(=O)([O-])OP(=O)([O-])OP(=O)([O-])OC[C@H]3O[C@@H](N4C=NC5=C4N=C(N)NC5=O)[C@H](O)[C@@H]3O)[C@@H](O)[C@H]2O)C(=O)N1
- diphosphate (MNXM11; chebi:33019), HO7P2, charge -3, SMILES [H]OP(=O)([O-])OP(=O)([O-])[O-]
- GTP (MNXM1103553; chebi:37565), C10H12N5O14P3, charge -4, SMILES NC1=NC2=C(N=CN2[C@@H]2O[C@H](COP(=O)([O-])OP(=O)([O-])OP(=O)([O-])[O-])[C@@H](O)[C@H]2O)C(=O)N1
- H(+) (MNXM1; mnx:PROTON), H, charge 1, SMILES [H+]

The same reaction in each source database:
- KEGG: 2 GTP <=> Diphosphate + P1,P4-Bis(5'-guanosyl) tetraphosphate
- MetaCyc: H+ + 2 GTP = P1,P4-bis(5'-guanosyl) tetraphosphate + diphosphate
- Rhea: 2 GTP + H(+) = P(1),P(4)-bis(5'-guanosyl) tetraphosphate + diphosphate
- ModelSEED: 2 GTP = PPi + H+ + GppppG

Names: GTP:GTP guanylyltransferase; GTP-GTP guanylyltransferase; Gp4G synthetase; R00012; diguanosine tetraphosphate synthetase; guanosine triphosphate-guanose triphosphate guanylyltransferase; guanosine-triphosphate guanylyltransferase; rxn555_x; rxn555_r
EC numbers: 2.7.7.45 (guanosine-triphosphate guanylyltransferase)
Source identifiers: KEGG R00012, MetaCyc 2.7.7.45-RXN, Rhea 18153, ModelSEED rxn00009, ModelSEED rxn33150, ModelSEED rxn33152
MetaNetX MNXR106338
